Reactions and enzymes of one metabolic pathway
- lipopolysaccharide 3-alpha-galactosyltransferase (EC 2.4.1.44): UDP-alpha-D-galactose + galactosyl-(1rarr6)-glucosyl-(1rarr3)-(heptosyl)3-Kdo2-lipid A-bisphosphate (E. coli) = galactosyl-(1rarr3)-[galactosyl-(1rarr6)]-glucosyl-(1rarr3)-(heptosyl)3-Kdo2-lipid A-bisphosphate + UDP + H+
   note: natural substrates
   ids: MetaCyc RXN-22172
-  (EC 2.4.1): UDP-alpha-D-galactose + glucosyl-(heptosyl)3-Kdo2-lipid A-bisphosphate (E. coli) = galactosyl-(1rarr6)-glucosyl-(1rarr3)-(heptosyl)3-Kdo2-lipid A-bisphosphate (E. coli) + UDP + H+
   note: natural substrates
   ids: MetaCyc RXN0-5124
-  (EC 2.4.1): UDP-alpha-D-galactose + galactosyl-(1rarr3)-[galactosyl-(1rarr6)]-glucosyl-(1rarr3)-(heptosyl)3-Kdo2-lipid A-bisphosphate = UDP + H+ + galactosyl2-(glucosyl)2-(heptosyl)3-Kdo2-lipid A-bisphosphate (Salmonella typhimurium)
   note: natural substrates
   ids: MetaCyc RXN1R65-44
- lipopolysaccharide heptosyltransferase III (EC 2.4.99.25) [Escherichia coli K-12 waaQ]: ADP-L-glycero-beta-D-manno-heptose + alpha-Hep-(1rarr3)-4-O-phospho-alpha-Hep-(1rarr5)-[alpha-Kdo-(2rarr4)]-alpha-Kdo-(2rarr6)-lipid A (E. coli) = (heptosyl)3-Kdo2-lipid A-phosphate (E. coli) + ADP + H+
   note: natural substrates
   ids: MetaCyc RXN-22462
- lipopolysaccharide heptosyltransferase II (EC 2.4.99.24) [Escherichia coli K-12 waaF]: ADP-L-glycero-beta-D-manno-heptose + alpha-Hep-(1rarr5)-[alpha-Kdo-(2rarr4)]-alpha-Kdo-(2rarr6)-lipid A (E. coli) = alpha-Hep-(1rarr3)-alpha-Hep-(1rarr5)-[alpha-Kdo-(2rarr4)]-alpha-Kdo-(2rarr6)-lipid A (E. coli) + ADP + H+
   note: natural substrates
   ids: MetaCyc RXN0-5061
- lipopolysaccharide heptosyltransferase I (EC 2.4.99.23) [Escherichia coli K-12 waaC]: ADP-L-glycero-beta-D-manno-heptose + alpha-D-Kdo-(2rarr4)-alpha-D-Kdo-(2rarr6)-lipid A (E. coli) = alpha-Hep-(1rarr5)-[alpha-Kdo-(2rarr4)]-alpha-Kdo-(2rarr6)-lipid A (E. coli) + ADP + H+
   note: natural substrates
   ids: MetaCyc RXN0-5118
-  (EC 2.4.1.M73): UDP-alpha-D-glucose + (heptosyl)3-Kdo2-lipid A-phosphate (E. coli) = glucosyl-(heptosyl)3-Kdo2-lipid A-phosphate (E. coli) + UDP + H+
   note: natural substrates
   ids: MetaCyc RXN-22463
- lipopolysaccharide N-acetylglucosaminyltransferase (EC 2.4.1.56): UDP-N-acetyl-alpha-D-glucosamine + galactosyl2-(glucosyl)2-(heptosyl)3-Kdo2-lipid A-bisphosphate (Salmonella typhimurium) = lipid A-core oligosaccharide (Salmonella typhimurium) + UDP + H+
   note: natural substrates, generic, polymer
   ids: MetaCyc RXN-22502
- lipopolysaccharide core heptose(I) kinase (EC 2.7.1.235) [Escherichia coli K-12 waaP]: alpha-Hep-(1rarr3)-alpha-Hep-(1rarr5)-[alpha-Kdo-(2rarr4)]-alpha-Kdo-(2rarr6)-lipid A (E. coli) + ATP = alpha-Hep-(1rarr3)-4-O-phospho-alpha-Hep-(1rarr5)-[alpha-Kdo-(2rarr4)]-alpha-Kdo-(2rarr6)-lipid A (E. coli) + ADP + H+
   note: natural substrates
   ids: MetaCyc RXN-22461
-  (EC 2.7.1): glucosyl-(heptosyl)3-Kdo2-lipid A-phosphate (E. coli) + ATP = H+ + glucosyl-(heptosyl)3-Kdo2-lipid A-bisphosphate (E. coli) + ADP
   note: natural substrates
   ids: MetaCyc RXN0-5123
Gene names in square brackets are Swiss-Prot proteins with that EC number.

Pathway: lipid A-core biosynthesis (Salmonella) (MetaCyc pathway; reactions matched in BKMS-react)